Rhodopsins (cpd28104) in ModelSEED biochemistry

formula C26H40N2O2R2, charge 2; SMILES *[NH2+][C@@H](CCCC/[NH+]=C/C=C(C)/C=C\C=C(C)\C=C\C1=C(C)CCCC1(C)C)C(=O)O*

Synonyms: a rhodopsin

MetaCyc Rhodopsins

Formed in:
- Aporhodopsins + Retinal-IRBPs <=> H2O + IRBPs + Rhodopsins (rxn22989)
- 11C-Retinal-RALBPs + Metarhodopsins-II <=> All-trans-retinal-RALBPs + Rhodopsins (rxn23611)
- hn + Metarhodopsins-II <=> Rhodopsins (rxn23612)
- 11-cis-3-hydroxyretinal-RBPs + Aporhodopsins <=> Retinoid-binding-proteins + Rhodopsins (rxn23618)
Consumed in:
- ATP + Rhodopsins <=> ADP + PHOSPHORHODOPSIN (rxn17683, EC 2.7.11.14)
- hn + Rhodopsins <=> Metarhodopsins-II (rxn22994)